hippuristanol
Mus musculus, Comparative Toxicogenomics Database, MeSH C510125

Effects on cell and tissue processes:
- hippuristanol results in decreased translation, in Embryo, Mammalian, Fibroblasts (PMID 23086926)
- hippuristanol inhibits the reaction [ANG protein results in increased tRNA catabolic process], in Embryo, Mammalian, Fibroblasts (PMID 23086926)
